# CRH (corticotropin releasing hormone)

Organism: Homo sapiens
Source: OmniPath curated transcription factor targets

Targets, with the resources that list them (1):
- KRT14 (keratin 14): SIGNOR; PMID 15468147
